Pathway figure: Strategies for the production of bioethanol from E
Paper: Role of Escherichia coli in Biofuel Production. Veerendra Koppolu, et al. Microbiol Insights. 2016;9:29-35. PMC4946582, F1
Candidate Homo sapiens genes, from OCR of the figure and alias matching: PDC

Caption: Strategies for the production of bioethanol from E. coli. (A) Endogeneous ethanol production pathway/Heterofermentative pathway for ethanol production in E. coli. (B) Metabolic engineering pathway for ethanol production in which endogenous E. coli ethanol production pathway was engineered by expressing pdc and adhB genes of Zymomonas mobilis. Broken arrows represent the pathways that involve multiple enzymes and steps.Abbreviations: Pfl, pyruvate formate lyase; AdhE, alcohol dehydrogenase; Pdc, pyruvate decarboxylase; AdhB, alcohol dehydrogenase II.
